# EGFR-ERK-ACTH signaling pathway
KEGG network element N00318, Homo sapiens
Type: Reference

## Definition
EGFR -> ERK1/2 -> ACTH

## Steps
Step 1: EGFR activates ERK1/2 (MAPK1, MAPK3).
Step 2: ERK1/2 activates ACTH (POMC).

## Genes
* EGFR; epidermal growth factor receptor (GeneID 1956)
* MAPK1; mitogen-activated protein kinase 1 (GeneID 5594)
* MAPK3; mitogen-activated protein kinase 3 (GeneID 5595)
* POMC; proopiomelanocortin (GeneID 5443)

## Network maps
* CRH-ACTH-cortisol signaling (nt06310)
* Cushing syndrome (nt06360)

## References
* Fukuoka H et al. EGFR as a therapeutic target for human, canine, and mouse ACTH-secreting pituitary adenomas. J Clin Invest 121:4712-21 (2011) doi:10.1172/JCI60417
* Albani A et al. Genetics of Cushing's disease. Clin Endocrinol (Oxf) 88:3-12 (2018) doi:10.1111/cen.13457
* Kaiser UB. Cushing's disease: towards precision medicine. Cell Res 25:649-50 (2015) doi:10.1038/cr.2015.53
* Reincke M et al. Mutations in the deubiquitinase gene USP8 cause Cushing's disease. Nat Genet 47:31-8 (2015) doi:10.1038/ng.3166
